Dual specificity testis-specific protein kinase 2 (gene TESK2, UniProt Q96S53, HMDBP01204, locus 1p32); also called Testicular protein kinase 2

Organism: Homo sapiens
EC: 2.7.12.1
Location: Nucleus
General function: Involved in protein kinase activity
Specific function: Dual specificity protein kinase activity catalyzing autophosphorylation and phosphorylation of exogenous substrates on both serine/threonine and tyrosine residues. Phosphorylates cofilin at 'Ser-3'. May play an important role in spermatogenesis
Domains: Pkinase_Tyr (PF07714)

Associated metabolites
Magnesium; Manganese

Gene Ontology
Function: catalytic activity; protein kinase activity; protein tyrosine kinase activity; adenyl nucleotide binding; binding; adenyl ribonucleotide binding; atp binding; purine nucleoside binding; nucleoside binding; kinase activity; transferase activity, transferring phosphorus-containing groups; transferase activity
Process: metabolic process; phosphorylation; phosphate metabolic process; phosphorus metabolic process; cellular metabolic process; protein amino acid phosphorylation

References
PMID 15489334, PMID 16710414, PMID 17344846, PMID 10512679, PMID 11418599